Type: synthetic organic

Targets:
1. aurora kinase B [AURKB] (inhibitor, inhibition; pIC50 7.3; human; PMID 22695126)
2. aurora kinase B [AURKB] (inhibitor, inhibition; pIC50 8.1; human)
3. kinase insert domain receptor [KDR] (inhibitor, inhibition; pIC50 7.0; human; PMID 22695126)

Ligand: cenisertib